One subsystem of iNF517, a genome-scale metabolic model of Lactococcus lactis subsp. cremoris MG1363: 6 reactions and 6 genes.

reaction | equation | compartment | EC | gene rule | PMID
S-adenosylmethione:2-demethylmenaquinone methyltransferase | 2-Demethylmenaquinone 8 + S-Adenosyl-L-methionine => S-Adenosyl-L-homocysteine + H+ + Menaquinone 8 | cytosol | - | LLMG_RS03890 | -
1-deoxy-D-xylulose 5-phosphate synthase | Glyceraldehyde 3-phosphate + H+ + Pyruvate => CO2 + 1-deoxy-D-xylulose 5-phosphate | cytosol | 2.2.1.7 | LLMG_RS03870 | -
Pantetheine-phosphate adenylyltransferase | ATP + H+ + Pantetheine 4'-phosphate <=> Dephospho-CoA + Diphosphate | cytosol | 2.7.7.3 | LLMG_RS12260 | -
2-dehydropantoate 2-reductase | 2-Dehydropantoate + H+ + NADPH <=> NADP+ + (R)-Pantoate | cytosol | 1.1.1.169 | LLMG_RS05745 | -
Thiaminase | H2O + Thiamin => 4-Amino-5-hydroxymethyl-2-methylpyrimidine + 4-Methyl-5-(2-hydroxyethyl)-thiazole + H+ | cytosol | 3.5.99.2 | LLMG_RS09810 | -
2-dehydropantoate 2-reductase | 2-Dehydropantoate + H+ + NADPH => NADP+ + (R)-Pantoate | cytosol | 1.1.1.169 | LLMG_RS06475 or LLMG_RS05745 | -

Genes: LLMG_RS03890, LLMG_RS03870, LLMG_RS12260, LLMG_RS05745, LLMG_RS09810, LLMG_RS06475

Subsystem: Vitamins Cofactor Biosynthesis